Organism: Homo sapiens

Receptors in cell-cell communication lists:
- CNR1 (Cannabinoid receptor 1): listed by CellPhoneDB v5; Signaling by Arachidonoylglycerol; ligand-receptor
- CNR2 (Cannabinoid receptor 2): listed by CellPhoneDB v5; Signaling by Arachidonoylglycerol; ligand-receptor
- GPR55 (G protein-coupled receptor 55): listed by CellPhoneDB v5; Signaling by Arachidonoylglycerol; ligand-receptor

Ligand: 2arachidonoylglycerol (made or released through DAGLB)